Pathway figure: Regulation of H2S production by 3MST
Paper: Hydrogen Sulfide Is a Signaling Molecule and a Cytoprotectant. Hideo Kimura, et al. Antioxid Redox Signal. 2012 Jul 1;17(1):45-57. PMC3342561, FIG. 4

Caption: Regulation of H2S production by 3MST. Disulfides, such as thioredoxin (TRX) and dihydrolipoic acid (DHLA), are endogenous reducing substances, which can release H2S from 3MST. The activity of CAT is regulated by Ca2+. In the absence of Ca2+, the production of H2S by 3MST/CAT pathway from cysteine and α–ketoglutarate is the maximum but is suppressed by Ca2+ in a concentration-dependent manner.
